An enzyme

Reaction:
  Similar to stromelysin 1, but action on collagen types III, IV and V is weak

Name of this enzyme: stromelysin 2
EC 3.4.24.22
Class: Hydrolases > Acting on peptide bonds (peptidases) > Metalloendopeptidases
Also called: matrix metalloproteinase 10; transin 2; proteoglycanase 2

Comment:
  In peptidase family M10 (interstitial collagenase family). Digests gelatin types I, III, IV, V, fibronectin and proteoglycan

Orthologs:
  matrix metalloproteinase-10 (stromelysin 2) (MMP10, K01396): human MMP10

History:
  EC 3.4.24.22 created 1992

References:
  Breathnach R et al. Sequences coding for part of oncogene-induced transin are highly conserved in a related rat gene. Nucleic Acids Res 15:1139-51 (1987) PMID:3547333
  Muller D et al. The collagenase gene family in humans consists of at least four members. Biochem J 253:187-92 (1988) PMID:2844164
  Nicholson R et al. Human and rat malignant-tumor-associated mRNAs encode stromelysin-like metalloproteinases. Biochemistry 28:5195-203 (1989) PMID:2548603
